Organism: Pseudomonas aeruginosa PAO1
Location: Cytoplasmic Membrane
General function: movement of cell or subcellular component, chemotaxis, response to stimulus, bacterial-type flagellum organization

Gene Ontology
Component: integral component of membrane
Process: movement of cell or subcellular component; chemotaxis; response to stimulus; bacterial-type flagellum organization

Protein: flagellar protein FliO (fliO, PA1445)